A drug

Properties
Formula: C21H31N3O5
Exact mass: 405.2264
Mol weight: 405.49

Efficacy
Antihypertensive, Angiotensin-converting enzyme inhibitor

Targets
ACE (CD143)

Pathways of the targets
Renin-angiotensin system (hsa04614)

Class
Cardiovascular agent
DG01925  Renin-angiotensin system inhibitor
DG01501  Angiotensin-converting enzyme inhibitor
DG03231  Antihypertensive
DG01501  Angiotensin-converting enzyme inhibitor

Name of this drug: Lisinopril (INN)
KEGG drug D08131
Also called: Zestril (TN)

Classification
Anatomical Therapeutic Chemical (ATC) classification > C CARDIOVASCULAR SYSTEM > C09 AGENTS ACTING ON THE RENIN-ANGIOTENSIN SYSTEM > C09A ACE INHIBITORS, PLAIN > C09AA ACE inhibitors, plain > C09AA03 Lisinopril
Drug groups > Cardiovascular agent > DG01925  Renin-angiotensin system inhibitor > DG01501  Angiotensin-converting enzyme inhibitor > DG00336  Lisinopril
Drug groups > Cardiovascular agent > DG03231  Antihypertensive > DG01501  Angiotensin-converting enzyme inhibitor > DG00336  Lisinopril
Target-based classification of drugs > Peptidases and inhibitors > Metallo peptidases > Family M2 > ACE (CD143)

Comment
ATC code: C09AA03
Chemical structure group: DG00336
Product (DG00336): D00362<JP/US>
Product (mixture): D10268<US>

Cross-references
CAS: 76547-98-3
PubChem: 96024821
PDB-CCD: LPR[PDBj]
LigandBox: D08131
J-GLOBAL: J32.520A
